Organism: Erythrobacter litoralis (strain HTCC2594)

Sub-pathway: L-tryptophan from chorismate
Step 2 of 5: Anthranilate phosphoribosyltransferase, gene trpD (ELI_06510), UniProt Q2NA97, EC 2.4.2.18
  N-(5-phospho-beta-D-ribosyl)anthranilate + diphosphate = 5-phospho-alpha-D-ribose 1-diphosphate + anthranilate [RHEA:11768]
  Cofactors: Mg(2+)
  Evidence for the pathway: by sequence model
Step 3 of 5: N-(5'-phosphoribosyl)anthranilate isomerase, gene trpF (ELI_07585), UniProt Q2N9N2, EC 5.3.1.24
  N-(5-phospho-beta-D-ribosyl)anthranilate = 1-(2-carboxyphenylamino)-1-deoxy-D-ribulose 5-phosphate [RHEA:21540]
  Evidence for the pathway: by sequence model
Step 5 of 5: Tryptophan synthase alpha chain, gene trpA (ELI_07595), UniProt Q2N9N0, EC 4.2.1.20
  (1S,2R)-1-C-(indol-3-yl)glycerol 3-phosphate + L-serine = D-glyceraldehyde 3-phosphate + L-tryptophan + H2O [RHEA:10532]
  Function: The alpha subunit is responsible for the aldol cleavage of indoleglycerol phosphate to indole and glyceraldehyde 3-phosphate.
  Evidence for the pathway: by sequence model

Pathway: L-tryptophan biosynthesis (amino-acid biosynthesis) in Erythrobacter litoralis (strain HTCC2594).
